Neuromuscular junction architecture and autoantibody-mediated mechanisms of MG pathology
Novel pathophysiological insights in autoimmune myasthenia gravis. Gianvito Masi, et al. Curr Opin Neurol. ;35(5):586-596. PMC9458626, F1

Effective neuromuscular transmission through the NMJ interface starts with an action potential that depolarizes the presynaptic nerve terminal and causes release of ACh quanta into the synaptic cleft. ACh binds to the AChR triggering Na+ influx and subsequent muscle contraction. The complex formed by LRP4 and MuSK induces AChR clustering mediated by rapsyn, which is required for maintenance of the postsynaptic structures in the NMJ. While AChR Abs hinder the neuromuscular transmission through direct interruption of AChR signaling, in MuSK MG the Abs disrupt the LRP4-MuSK pathway. This leads to diminished AChR clustering and consequently defective signaling. Similarly, LRP4 Abs are assumed to interfere with LRP4-MuSK interaction, but conclusive evidence is missing. Abs: autoantibodies; ACh: acetylcholine; AChR: acetylcholine receptor, LRP4: low-density lipoprotein receptor-related protein 4; MG: myasthenia gravis; MuSK: muscle-specific tyrosine kinase; NMJ: neuromuscular junction.
